Ammonia
Gallus gallus, Comparative Toxicogenomics Database, MeSH D000641

Ammonia results in increased expression of mRNA:
- DNAJC2, HSPA2, HSPB1, HSPD1, IL2, IL4, MIR6615, NFKB1, NLRP3, NOS2, PTGES, PTGS2, TNF (PMID 30968116)
- APAF1, BAK1, BAX, CASP3, CASP8, CASP9, CYCS, TP53 (PMID 31863799)
- ACACA, ME1 (PMID 29285805)
- IL1B, IL6 (PMID 28379573)

Ammonia results in increased expression of protein:
- APAF1, BAX, CASP3, CASP8 (PMID 31863799)
- ORM1, TNF (PMID 28379573)
- HSPD1 (PMID 30968116)
- LIPC (PMID 29285805)

Ammonia results in decreased expression of mRNA:
- HMOX1, IFNG, SMAD7 (PMID 30968116)
- BCL2, MIR187 (PMID 31863799)

Ammonia results in decreased expression of protein:
- APOA1 (PMID 29285805)
- BCL2 (PMID 31863799)
- HMOX1 (PMID 30968116)

Ammonia results in decreased activity of protein:
- CAT (PMID 31863799)

Interactions in context:
- Ammonia results in increased expression of and results in increased activity of NOS2 protein (PMID 30968116)

Effects on cell and tissue processes:
- Ammonia results in increased apoptotic process, in Liver (PMID 31863799)
- Ammonia results in decreased glutathione peroxidase activity, in Liver (PMID 31863799)
- Ammonia results in increased leukocyte migration involved in inflammatory response, in Spleen (PMID 30968116)
- Ammonia results in increased lipid catabolic process, in Liver (PMID 31863799)
- [Ammonia results in increased lipid catabolic process] which results in increased abundance of Malondialdehyde, in Liver (PMID 31863799)
- Ammonia results in decreased mitochondrion organization, in Liver (PMID 31863799)
- Ammonia results in increased negative regulation of adipose tissue development, in Subcutaneous Fat (PMID 29285805)
- Ammonia results in increased negative regulation of adipose tissue development, in Breast, Muscle, Skeletal (PMID 29285805)
- Ammonia results in increased negative regulation of adipose tissue development, in Liver (PMID 29285805)
- Ammonia results in increased negative regulation of eating behavior (PMID 29285805)
- Ammonia results in increased negative regulation of multicellular organism growth, in Body Regions (PMID 29285805)
- Ammonia results in increased nitric oxide biosynthetic process, in Spleen (PMID 30968116)
- Ammonia results in decreased nucleus organization, in Liver (PMID 31863799)
- Ammonia results in increased positive regulation of adipose tissue development, in Abdominal Fat (PMID 29285805)
- Ammonia results in increased regulation of high-density lipoprotein particle assembly, in Plasma (PMID 29285805)
- [Ammonia results in increased regulation of high-density lipoprotein particle assembly] which results in increased abundance of Cholesterol, HDL, in Plasma (PMID 29285805)
- Ammonia results in decreased superoxide dismutase activity, in Liver (PMID 31863799)
